# TUSC2 (tumor suppressor 2, mitochondrial calcium regulator)

Organism: Homo sapiens
Source: PhosphoSitePlus regulatory sites

Modified sites with a known effect (1):
- K71 ubiquitylation: YEETIVTkNGQKRAK | function: protein degradation | process: apoptosis, induced | note: TUSC2-K71R  significantly increased GSC-28 neurosphere apoptosis compared to WT | PMID 35167936

Protein type: Tumor suppressor
UniProt: O75896
